Organism: Homo sapiens
Source: DisGeNet, disease

Members (10):
1. CAD, DHODH, EPO, HAMP, HBA2, HBB, LCN2, TFR2, TFRC, UMPS

Category: beta Thalassemia